Automatic matches of the figure's words to Homo sapiens gene names (unchecked): TIMP2, MAPK1, TEC, HNRNPA1

Caption: A Mechanism flow diagram. Under physiological conditions (non diabetic), most miR-483 (miR-483-5p) remained in the renal tubular epithelial cells, and only a small amount of miR-483 was encapsulated into MVB (multivesicular body, vesicles) and was secreted into the extracellular through exosomes. Therefore, the intracellular miR-483 blocked ECM synthesis by restraining the TIMP2/MAPK1 pathway; Under pathological conditions, most miR-483 was encapsulated into MVB and was secreted into the extracellular domain through exosomes and transferred into the urine. Therefore, miR-483 was highly expressed in the urinary exosomes, and the lack of miR-483 in renal tubular epithelial cells led to the activation of the TIMP2/MAPK1 pathway, thus promoting ECM synthesis. B Pearson correlation coefficient analysis of the correlation between urinary ACR and urinary exosome miR-483-5p. Pearson correlation coefficient analysis of three independent experiments.
Paper: HNRNPA1-mediated exosomal sorting of miR-483-5p out of renal tubular epithelial cells promotes the progression of diabetic nephropathy-induced renal interstitial fibrosis. DongWei Liu, et al. Cell Death Dis. 2021 Mar;12(3):255. PMC7946926, F8
Pathway figure: Transport mechanism
